Reaction: Hepatotoxins + NADP(+) + H2O = acetohydrazide + O2 + NADPH
Not balanced or not checked.
Compounds:
- Hepatotoxins (MNXM1096338; keggC:C21758)
- NADP(+) (MNXM5; chebi:58349), C21H25N7O17P3, charge -3, SMILES NC(=O)C1=CC=C[N+]([C@@H]2O[C@H](COP(=O)([O-])OP(=O)([O-])OC[C@H]3O[C@@H](N4C=NC5=C4N=CN=C5N)[C@H](OP(=O)([O-])[O-])[C@@H]3O)[C@@H](O)[C@H]2O)=C1
- H2O (WATER; mnx:WATER), H2O, charge 0, SMILES [H]O[H]
- acetohydrazide (MNXM6153; chebi:2422), C2H6N2O, charge 0, SMILES CC(=O)NN
- O2 (MNXM735438; chebi:15379), O2, charge 0, SMILES O=O
- NADPH (MNXM738702; chebi:57783), C21H26N7O17P3, charge -4, SMILES NC(=O)C1=CN([C@@H]2O[C@H](COP(=O)([O-])OP(=O)([O-])OC[C@H]3O[C@@H](N4C=NC5=C4N=CN=C5N)[C@H](OP(=O)([O-])[O-])[C@@H]3O)[C@@H](O)[C@H]2O)C=CC1

The same reaction in each source database:
- KEGG: Acetylhydrazine + NADPH + H+ + Oxygen <=> Hepatotoxins + NADP+ + H2O

Names: acetylhydrazine,NADPH:oxygen oxidoreductase
EC numbers: 1.14.14.-
Source identifiers: KEGG R11904
MetaNetX MNXR163532
